MNXR119720: reaction in the MetaNetX namespace

Reaction: L-leucine (MNXM1106761) + arginomycin (MNXM148948) = L-leucyl-arginomycin (MNXM148312) + H2O (WATER)
Mass and charge balanced.
Compounds:
- L-leucine (MNXM1106761; chebi:57427), C6H13NO2, charge 0, SMILES CC(C)C[C@H]([NH3+])C(=O)[O-]
- arginomycin (MNXM148948; metacycM:CPD-17158), C18H29N8O5, charge 1, SMILES CC(CCN(C)C(N)=[NH2+])[C@H]([NH3+])C(=O)N[C@H]1C=C[C@H](N2C=CC(N)=NC2=O)O[C@@H]1C(=O)[O-]
- L-leucyl-arginomycin (MNXM148312; metacycM:CPD-17164), C24H40N9O6, charge 1, SMILES CC(C)C[C@H]([NH3+])C(=O)N[C@H](C(=O)N[C@H]1C=C[C@H](N2C=CC(N)=NC2=O)O[C@@H]1C(=O)[O-])C(C)CCN(C)C(N)=[NH2+]
- H2O (WATER; mnx:WATER), H2O, charge 0, SMILES [H]O[H]
EC numbers: 3.4.13; 3.4.13.-

The same reaction in each source database:
- MetaCyc RXN-15932: L-leucyl-arginomycin + H2O => L-leucine + arginomycin
- ModelSEED rxn42668: H2O + L-leucyl-arginomycin = L-Leucine + arginomycin
